Organism: Pseudomonas aeruginosa PAO1
Source: PAMDB

## Reactions of these enzymes among the pathway's metabolites
1. (S)-malate <=> fumarate + H2O; enzyme: probable fumarase probable fumarate hydratase (PA4333)
2. citrate => cis-aconitate + H2O; enzyme: probable aconitate hydratase probable aconitase (PA0794)
3. D-threo-isocitrate + NADP+ => 2-oxoglutarate + CO2 + NADPH; enzyme: isocitrate dehydrogenase (idh)

## Proteins
fumarate hydratase fumarase (fumC1, PA4470); Fumarate hydratase class II (fumC, PA0854); probable fumarase probable fumarate hydratase (PA4333); Citrate synthase (gltA, PA1580); Aconitate hydratase 2 (acnB, PA1787); Aconitate hydratase 1 (acnA, PA1562); probable aconitate hydratase probable aconitase (PA0794); Glutamate synthase [NADPH] large chain (gltB, PA5036); Glutamate synthase [NADPH] small chain (gltD, PA5035); NADP-specific glutamate dehydrogenase (gdhA, PA4588); Phosphoenolpyruvate carboxylase (ppc, PA3687); Succinyl-CoA ligase [ADP-forming] subunit alpha (sucD, PA1589); Succinyl-CoA ligase [ADP-forming] subunit beta (sucC, PA1588); Isocitrate dehydrogenase [NADP] (icd, PA2623); isocitrate dehydrogenase (idh, PA2624); probable L-malate dehydrogenase; NADPH-dependent delta1-piperideine-2-carboxylate/delta1-pyrroline-2-carboxylate reductase (dpkA, PA1252)

## Metabolites
NAD+; NADH; oxalosuccinate; CO2; ATP; succinate; succinyl-CoA; ADP; L-aspartate; phosphate; phosphoenolpyruvate; hydrogen+carbonate; NADP+; L-glutamate; ammonium; 2-oxoglutarate; NADPH; acetyl-CoA; oxaloacetate; H+; citrate; coenzyme+A; cis-aconitate; D-threo-isocitrate; (S)-malate; fumarate; H2O

Pathway: TCA cycle VI (obligate autotrophs) (PWY-5913)